MNXR169098: reaction in the MetaNetX namespace

Reaction: an aromatic L-alpha-amino acid + 4-methylsulfanyl-2-oxobutanoate = an aromatic oxo-acid + L-methionine
Not balanced or not checked.
Compounds:
- an aromatic L-alpha-amino acid (MNXM152258; chebi:84824), C2H4NO2*, charge 0, SMILES [*][C@H]([NH3+])C(=O)[O-]
- 4-methylsulfanyl-2-oxobutanoate (MNXM276; chebi:16723), C5H7O3S, charge -1, SMILES CSCCC(=O)C(=O)[O-]
- an aromatic oxo-acid (MNXM730323; chebi:73309), C2O3*, charge -1, SMILES [*]C(=O)C(=O)[O-]
- L-methionine (MNXM738804; chebi:57844), C5H11NO2S, charge 0, SMILES CSCC[C@H]([NH3+])C(=O)[O-]

The same reaction in each source database:
- Rhea 47800: an aromatic L-alpha-amino acid + 4-methylsulfanyl-2-oxobutanoate = an aromatic oxo-acid + L-methionine
